AP1B1 (adaptor-related protein complex 1, beta 1 subunit)
Signalling relations curated in SPIKE. Organism: Homo sapiens.

- Interacts with: ATM (IP) [PMID 18534819]; CFTR (Y2H) [PMID 17145710]